MNXR154315: Acyl-CoA: diacylglycerol acyltransferase (16:0/20:5(5Z,8Z,11Z,14Z,17Z)/22:6(4Z,7Z,10Z,13Z,16Z,19Z))

Reaction: 1,2-Diacyl-sn-glycerol(16:0/20:5(5Z,8Z,11Z,14Z,17Z)) + (4Z,7Z,10Z,13Z,16Z,19Z)-docosahexaenoyl-CoA = Triacylglycerol (16:0/20:5(5Z,8Z,11Z,14Z,17Z)/22:6(4Z,7Z,10Z,13Z,16Z,19Z)) + CoA
Not balanced or not checked.
Compounds:
- 1,2-Diacyl-sn-glycerol(16:0/20:5(5Z,8Z,11Z,14Z,17Z)) (MNXM1091517; biggM:12dgr160205n3)
- (4Z,7Z,10Z,13Z,16Z,19Z)-docosahexaenoyl-CoA (MNXM1104405; chebi:74298), C43H62N7O17P3S, charge -4, SMILES CC/C=C\C/C=C\C/C=C\C/C=C\C/C=C\C/C=C\CCC(=O)SCCNC(=O)CCNC(=O)[C@H](O)C(C)(C)COP(=O)([O-])OP(=O)([O-])OC[C@H]1O[C@@H](N2C=NC3=C2N=CN=C3N)[C@H](O)[C@@H]1OP(=O)([O-])[O-]
- Triacylglycerol (16:0/20:5(5Z,8Z,11Z,14Z,17Z)/22:6(4Z,7Z,10Z,13Z,16Z,19Z)) (MNXM1094185; biggM:tag160205n3226n3)
- CoA (MNXM727276; chebi:57287), C21H32N7O16P3S, charge -4, SMILES CC(C)(COP(=O)([O-])OP(=O)([O-])OC[C@H]1O[C@@H](N2C=NC3=C2N=CN=C3N)[C@H](O)[C@@H]1OP(=O)([O-])[O-])[C@@H](O)C(=O)NCCC(=O)NCCS

The same reaction in each source database:
- BiGG ACOADAGAT_PALM_EPA_DHA_c (Acyl-CoA: diacylglycerol acyltransferase (16:0/20:5(5Z,8Z,11Z,14Z,17Z)/22:6(4Z,7Z,10Z,13Z,16Z,19Z))): Coenzyme A + Triacylglycerol (16:0/20:5(5Z,8Z,11Z,14Z,17Z)/22:6(4Z,7Z,10Z,13Z,16Z,19Z)) = Cervonyl coenzyme A + 1,2-Diacyl-sn-glycerol(16:0/20:5(5Z,8Z,11Z,14Z,17Z))
